Thiamin pyrophosphokinase (Thiamine pyrophosphokinase, Tpk1, UniProt F1LQE3)

Organism: not recorded
EC: 2.7.6.2
Copies in the complex: 2

Reactions catalysed:
Adenosine triphosphate + Thiamine => Adenosine monophosphate + Thiamine pyrophosphate
Adenosine triphosphate + Thiamine pyrophosphate => Adenosine diphosphate + Thiamine triphosphate